AG-879
Rattus norvegicus, Comparative Toxicogenomics Database, MeSH C081020

Effects on cell and tissue processes:
- AG-879 inhibits the reaction [[Sodium Chloride deficiency results in increased hypotonic response] which results in increased secretion of Taurine], in Hippocampus (PMID 11512036)
